UCHL1-DT (Homo sapiens): relations recorded in Comparative Toxicogenomics Database

UCHL1-DT is affected by aflatoxin B1 [PMID 30157460].